Fatty acid biosynthesis in Idiomarina loihiensis (strain ATCC BAA-735 / DSM 15497 / L2-TR)

Class: Lipid metabolism

Member: 3-hydroxydecanoyl-[acyl-carrier-protein] dehydratase, gene fabA (IL1287), UniProt Q5QYY0, EC 4.2.1.59, 5.3.3.14
  a (3R)-hydroxyacyl-[ACP] = a (2E)-enoyl-[ACP] + H2O [RHEA:13097]
  (3R)-hydroxydecanoyl-[ACP] = (2E)-decenoyl-[ACP] + H2O [RHEA:41860]
  (2E)-decenoyl-[ACP] = (3Z)-decenoyl-[ACP] [RHEA:23568]
  Location: Cytoplasm
  Function: Necessary for the introduction of cis unsaturation into fatty acids. Catalyzes the dehydration of (3R)-3-hydroxydecanoyl-ACP to E-(2)-decenoyl-ACP and then its isomerization to Z-(3)-decenoyl-ACP. Can catalyze the dehydratase reaction for beta-hydroxyacyl-ACPs with saturated chain lengths up to 16:0, being most active on intermediate chain length.
  Evidence for the pathway: by sequence model
Member: Enoyl-[acyl-carrier-protein] reductase [NADH], gene fabV (IL1051), UniProt Q5QYR6, EC 1.3.1.9
  a 2,3-saturated acyl-[ACP] + NAD(+) = a (2E)-enoyl-[ACP] + NADH + H(+) [RHEA:10240]
  Evidence for the pathway: by sequence model
